METTL21C methylates alaninetRNA synthetase
GO-CAM causal activity model. Organism: Mus musculus.
Gene products: Mettl21c

Activities:
1. protein-lysine N-methyltransferase activity, enabled by Mettl21c [direct assay: PMID 32611769]
   PR:000050487 => PR:000050486 [PMID 32611769]
   part of: protein methylation [PMID 32611769]